Pathway: N(7)-methylguanine-tRNA biosynthesis
Organism: Rubrobacter xylanophilus (strain DSM 9941 / JCM 11954 / NBRC 16129 / PRD-1)

Class: tRNA modification

Member: tRNA (guanine-N(7)-)-methyltransferase, gene trmB (Rxyl_2026), UniProt Q1AUF5, EC 2.1.1.33
  guanosine(46) in tRNA + S-adenosyl-L-methionine = N(7)-methylguanosine(46) in tRNA + S-adenosyl-L-homocysteine [RHEA:42708]
  Function: Catalyzes the formation of N(7)-methylguanine at position 46 (m7G46) in tRNA.
  Evidence for the pathway: by sequence model
